# glycerol kinase (GUT1, UniProt P32190)

Organism: Saccharomyces cerevisiae S288C
EC: 2.7.1.30

## Reactions catalysed
Glycerol + Adenosine triphosphate => Adenosine diphosphate + Glycerol 3-phosphate